EC 2.4.1.170: isoflavone 7-O-glucosyltransferase (BRENDA) (part 1 of 2)
Reaction: UDP-glucose + an isoflavone = UDP + an isoflavone 7-O-beta-D-glucoside
Class: Transferases > Glycosyltransferases > Hexosyltransferases
Synonyms: AtGT-2, F7GT, glucosyltransferase, uridine diphosphoglucose-isoflavone 7-O-, GmIF7GT, GmUGT1, GmUGT3, GmUGT4, GmUGT7, GmUGT9, IF7GT, IFGT, isoflavone-7-O-glucosyltransferase, More, PlUGT1, UDP-glucose-flavonoid 7-O-glucosyltransferase, UDP-glucose: formononetin 7-O-glucosyltransferase, UDP-glucose:isoflavone 7-O-glucosyltransferase, UDPglucose-flavonoid 7-O-glucosyltransferase, UDPglucose:isoflavone 7-O-glucosyltransferase, UGT709A4, UGT73F1, uridine diphosphoglucose-isoflavone 7-O-glucosyltransferase
KEGG pathways: Biosynthesis of secondary metabolites; Flavone and flavonol biosynthesis; Flavonoid biosynthesis; Isoflavonoid biosynthesis
MetaCyc pathways: 6'-deoxychalcone metabolism; apigenin glycosides biosynthesis; baicalein metabolism; biochanin A conjugates interconversion; cichoriin interconversion; daidzein conjugates interconversion; eupatolitin 3-O-glucoside biosynthesis; formononetin conjugates interconversion; genistein conjugates interconversion; hispidol and hispidol 4'-O-beta-D-glucoside biosynthesis; isovitexin glycosides biosynthesis; kaempferol glycoside biosynthesis (Arabidopsis); maackiain conjugates interconversion; medicarpin conjugates interconversion; naringenin glycoside biosynthesis; quercetin glucoside biosynthesis (Allium); quercetin glycoside biosynthesis (Arabidopsis); salicylate glucosides biosynthesis IV; superpathway of scopolin and esculin biosynthesis

Protein:
- Cicer arietinum, Silene latifolia, Glycyrrhiza echinata [Koester 1981, Vellekoop 1993, Nagashima 2004]
- collected from Langxi County, Anhui Province, China, gene PlUGT1; Pueraria montana var. lobata [Li 2014]
- cultivar Corsoy; Glycine max [Suita 2009]
- cv Elsanta; Fragaria x ananassa [Halbwirth 2006]
- soybean, Merr. cv. Wase-Hakucho; Glycine max [Noguchi 2007]
- GmIF7GT1 (A6BM07) (cv. Shintambaguro); Glycine max [Sugiyama 2017]
- GmIF7GT1 (A6BM07) (gene GmUGT3; gene GmUGT4; gene GmUGT7; gene GmUGT9; GmIF7GT1 (A6BM07): gene GmUGT1); Glycine max [Funaki 2015]
- GmIF7GT1 (A6BM07) (or Glycine hispida, gene GmIF7GT); Glycine max [Koirala 2014]
- GmIF7GT1 (A6BM07) (six gene homologues GmIF7GT1-GmIF7GT6); Glycine max, Glycine max Williams 82 [Livingstone 2011, Livingstone 2010]
- Os07g0490100 (Q7XHR3) (putative glucosyltransferase-2; subsp. japonica); Oryza sativa [Ko 2008]
- UGT73B1 (Q8VZE9); Arabidopsis thaliana [Kim 2006]

Natural substrates and products:
- endogenous substrate not known; Oryza sativa [Ko 2008]
- the enzyme might play a role in defense against external stresses such as UV radiation and pathogen attack; Glycyrrhiza echinata [Nagashima 2004]
- UDP-glucose + an isoflavone -> UDP + an isoflavone 7-O-beta-D-glucoside; Glycine max [Sugiyama 2017]
- UDP-glucose + daidzein -> UDP + daidzein 7-O-beta-D-glucoside; Glycine max [Suita 2009, Livingstone 2010]
- UDP-glucose + daidzein -> UDP + daidzein 7-O-beta-D-glucoside (product: i.e. daidzin); Glycine max, Pueraria montana var. lobata [Funaki 2015, Li 2014]
- UDP-glucose + formononetin -> UDP + formononetin 7-O-beta-D-glucoside (product: i.e. ononin); Pueraria montana var. lobata [Li 2014]
- UDP-glucose + genistein -> UDP + genistein 7-O-beta-D-glucoside; Glycine max [Suita 2009, Livingstone 2010]
- UDP-glucose + genistein -> UDP + genistein 7-O-beta-D-glucoside (product: i.e. genistin); Glycine max, Pueraria montana var. lobata [Funaki 2015, Li 2014]

Substrates and products:
- GmUGT1 is active with UDP-galactose and UDP-glucuronic acid as substrates. It displays high specific activities toward isoflavones (genistein and daidzein) to produce their 7-O-beta-D-glucosides, it also shows considerable levels of activities toward other flavonoids such as kaempferol, quercetin, naringenin and apigenin. GmUGT1 is also capable of acting on the flavone luteolin, (S)-equol, a 4',7-isoflavandiol, and (R)-equol; Glycine max [Funaki 2015]
- caffeic acid and esculetin do not react with the enzyme. AtGT-2 prefers flavonene to flavone or flavonol, both of which contain a double bond in the C ring. The relative conversion rate is 100% for eriodictyol, 71.6% for naringenin, 29.6% for apigenin, 92.1% for luteolin, 78.9% for kaempferol and 64.1% for quercetin.; Arabidopsis thaliana [Kim 2006]
- in contrast to GmUGT1, UDP-galactose and UDP-glucuronic acid are essentially inert as substrates for GmUGT3, glucosyl-acceptor substrate specificity, overview. No activity with kaempferol, quercetin, naringenin, apigenin, and luteolin; Glycine max [Funaki 2015]
- in contrast to GmUGT1, UDP-galactose and UDP-glucuronic acid are essentially inert as substrates for GmUGT4, glucosyl-acceptor substrate specificity, overview. No activity with kaempferol, quercetin, naringenin, apigenin, and luteolin; Glycine max [Funaki 2015]
- no activity with apigenin, kaempferol, luteolin, naringenin, and quercetin; Oryza sativa [Ko 2008]
- none of the following phenolics serve as glucosyl acceptors: cyanidin, trans-p-coumaric acid, caffeic acid, benzoic acid, m- and p-hydroybenzoic acid, salicylic acid, salicyl alcohol and hydroquinone.; Glycine max [Noguchi 2007]
- substrate specificity, the flavonoids kaempferol, apigenin, and quercetin are poor substrates; Glycyrrhiza echinata [Nagashima 2004]
- the enzyme is relatively specific for isoflavone aglycones, while flavonoid substrates are poorly accepted. No activity with cyanidin, luteolin, kaempferol, and quercetin, naringenin and apigenin are poor substrates, substrate specificity, overview; Pueraria montana var. lobata [Li 2014]
- the relative activites for UDP-glucuronic acid and for UDP-galactose is 0% and for UDP-glucose 12%, all tested with genistein as glycosyl acceptor; Glycine max [Noguchi 2007]
- UDP-alpha-D-glucose + isoliquiritigenin -> UDP + isoliquiritigenin 7-O-beta-D-glucoside; Pueraria montana var. lobata [Li 2014]
- UDP-glucose + 4,2',4',6'-tetrahydroxychalcone -> UDP + ?; Glycine max [Noguchi 2007]
- UDP-glucose + apigenin -> UDP + apigenin 7-O-beta-D-glucoside; Glycine max [Noguchi 2007]
- UDP-glucose + aureusidin -> UDP + aureusidin 6-O-beta-D-glucoside; Glycine max [Noguchi 2007]
- UDP-glucose + baicalein -> UDP + baicalein 7-O-beta-D-glucoside (very low activity); Glycyrrhiza echinata [Nagashima 2004]
- UDP-glucose + biochanin A -> UDP + biochanin A 7-O-beta-D-glucoside; Cicer arietinum, Glycine max [Koester 1981, Koirala 2014]
- UDP-glucose + daidzein -> UDP + daidzein 7-O-beta-D-glucoside; Glycyrrhiza echinata, Glycine max [Nagashima 2004, Noguchi 2007, Koirala 2014]
- UDP-glucose + daidzein -> UDP + daidzein 7-O-beta-D-glucoside (36% of the activity with genistein); Oryza sativa [Ko 2008]
- UDP-glucose + daidzein -> UDP + daidzein 7-O-beta-D-glucoside (high activity; product: i.e. daidzin); Pueraria montana var. lobata [Li 2014]
- UDP-glucose + daidzein -> UDP + daidzein 7-O-beta-D-glucoside (poor substrate); Cicer arietinum [Koester 1981]
- UDP-glucose + eriodictyol -> UDP + eriodictyol 7-O-beta-D-glucoside; Arabidopsis thaliana [Kim 2006]
- UDP-glucose + esculetin -> UDP + esculetin 7-O-beta-D-glucoside; Glycine max [Noguchi 2007]
- UDP-glucose + ferulic acid -> UDP + 1-O-feruloyl-beta-D-glucose (low activity); Glycyrrhiza echinata [Nagashima 2004]
- UDP-glucose + formononetin -> UDP + formononetin 7-O-beta-D-glucoside; Cicer arietinum, Glycine max [Koester 1981, Noguchi 2007]
- UDP-glucose + formononetin -> UDP + formononetin 7-O-beta-D-glucoside (best substrate); Glycyrrhiza echinata [Nagashima 2004]
- UDP-glucose + genistein -> UDP + genistein 7-O-beta-D-glucoside; Glycine max, Oryza sativa [Noguchi 2007, Ko 2008, Koirala 2014]
- UDP-glucose + genistein -> UDP + genistein 7-O-beta-D-glucoside (best substrate; product: i.e. genistin); Pueraria montana var. lobata [Li 2014]
- UDP-glucose + genistein -> UDP + genistein 7-O-beta-D-glucoside (poor substrate); Cicer arietinum [Koester 1981]
- UDP-glucose + isovitexin -> UDP + isovitexin 7-O-beta-D-glucoside; Silene latifolia [Vellekoop 1993]
- UDP-glucose + kaempferol -> UDP + kaempferol 7-O-beta-D-glucoside; Arabidopsis thaliana, Glycine max [Kim 2006, Noguchi 2007]
- UDP-glucose + liquiritigenin -> UDP + liquiritigenin 7-O-beta-D-glucoside (very low activity); Pueraria montana var. lobata [Li 2014]
- UDP-glucose + naringenin -> UDP + naringenin 7-O-beta-D-glucoside; Glycine max [Noguchi 2007]
- UDP-glucose + naringenin -> UDP + naringenin 7-O-beta-D-glucoside (low activity); Glycyrrhiza echinata [Nagashima 2004]
- UDP-glucose + quercetin -> UDP + quercetin 7-O-beta-D-glucoside; Arabidopsis thaliana, Glycine max [Kim 2006, Noguchi 2007]
- UDP-glucose + salicylic acid -> UDP + salicylic acid 7-O-beta-D-glucoside (very low activity); Glycyrrhiza echinata [Nagashima 2004]
- UDP-glucose + scopoletin -> UDP + scopoletin 7-O-beta-D-glucoside (low activity); Glycyrrhiza echinata [Nagashima 2004]

Metals and ions:
- Ca2+, Cd2+, Co2+, Cu2+, Mg2+, Mn2+, Ni2+, Sn2+ or Zn2+ (all at 0.1 mM) have negligible effect on the catalytic activity.; Glycine max [Noguchi 2007]

Activators (+):
- the enzyme is stress-inducible, transient induction by cell suspension culture treatment with yeast extract; Glycyrrhiza echinata [Nagashima 2004]

Inhibitors (-):
- 1 mM EDTA, 1mM uridine, 1 mM UMP, 1 mM UDP, 1 mM UTP, 1 mM glucose, 1 mM diethylpyrocarbonatem or 1 mM phenylmethanesulfonyl fluoride have negligibel effect on the catalytic activity (residual activity, in excess of 64%).; Glycine max [Noguchi 2007]
- the enzyme is stress-inducible, no inhibition by baicalein, kaempferol, naringenin, apigenin, quercetin, scopoletin, ferulic acid, and salicylic acid; Glycyrrhiza echinata [Nagashima 2004]
- Fe2+ (0.1 mM, residual activity 28%); Glycine max [Noguchi 2007]
- Hg2+ (0.1 mM, residual activity 26%); Glycine max [Noguchi 2007]

KM:
- 0.00031 mM for genistein (pH 8.5, 30°C, recombinant isozyme GmUGT3); Glycine max [Funaki 2015]
- 0.00042 mM for daidzein (pH 8.5, 30°C, recombinant isozyme GmUGT3); Glycine max [Funaki 2015]
- 0.00077 mM for genistein (E392D mutant, enzyme assay is run at pH 8.5 at 30°C); Glycine max [Noguchi 2007]
- 0.0026 mM for genistein (E456A mutant, enzyme assay is run at pH 8.5 at 30°C); Glycine max [Noguchi 2007]
- 0.0027 mM for genistein (H359A muant, enzyme assay is run at pH 8.5 at 30°C); Glycine max [Noguchi 2007]
- 0.0027 mM for genistein (wild-type, enzyme assay is run at pH 8.5 at 30°C); Glycine max [Noguchi 2007]
- 0.0036 mM for genistein (purified enzyme, enzyme assay is run at pH 8.5 at 30°C); Glycine max [Noguchi 2007]
- 0.0045 mM for genistein (E376A mutant, enzyme assay is run at pH 8.5 at 30°C); Glycine max [Noguchi 2007]
- 0.0049 mM for genistein (H368A mutant, enzyme assay is run at pH 8.5 at 30°C); Glycine max [Noguchi 2007]
- 0.0103 mM for daidzein (pH 8.5, 30°C, recombinant isozyme GmUGT3); Glycine max [Funaki 2015]
- 0.011 mM for genistein (E392A mutant, enzyme assay is run at pH 8.5 at 30°C); Glycine max [Noguchi 2007]
- 0.012 mM for Biochanin A; Cicer arietinum [Koester 1981]
- 0.0129 mM for genistein (pH 8.5, 30°C, recombinant isozyme GmUGT3); Glycine max [Funaki 2015]
- 0.016 mM for genistein (H15A mutant, enzyme assay is run at pH 8.5 at 30°C); Glycine max [Noguchi 2007]
- 0.017 mM for genistein (pH 8.5, 30°C, recombinant isozyme GmUGT1); Glycine max [Funaki 2015]
- 0.018 mM for eriodictyol; Arabidopsis thaliana [Kim 2006]
- 0.0189 mM for daidzein (pH 8.5, 30°C, recombinant isozyme GmUGT1); Glycine max [Funaki 2015]
- 0.0203 mM for daidzein (pH 8.5, 30°C, recombinant isozyme GmUGT3); Glycine max [Funaki 2015]
- 0.0204 mM for genistein (pH 8.0, 30°C); Pueraria montana var. lobata [Li 2014]
- 0.0237 mM for genistein (pH 8.5, 30°C, recombinant isozyme GmUGT3); Glycine max [Funaki 2015]
- 0.024 mM for formononetin; Cicer arietinum [Koester 1981]
- 0.024 mM for UDP-glucose (E392D mutant, enzyme assay is run at pH 8.5 at 30°C); Glycine max [Noguchi 2007]
- 0.0263 mM for kaempferol; Arabidopsis thaliana [Kim 2006]
- 0.0267 mM for genistein (pH 8.5, 30°C, recombinant isozyme GmUGT3); Glycine max [Funaki 2015]
- 0.027 mM for UDP-glucose (H15A mutant, enzyme assay is run at pH 8.5 at 30°C); Glycine max [Noguchi 2007]
- 0.0299 mM for daidzein (pH 8.0, 30°C); Pueraria montana var. lobata [Li 2014]
- 0.0353 mM for quercetin; Arabidopsis thaliana [Kim 2006]
- 0.045 mM for UDP-glucose (D125A mutant, enzyme assay is run at pH 8.5 at 30°C); Glycine max [Noguchi 2007]
- 0.049 mM for UDP-glucose (pH 8.5, 30°C, recombinant isozyme GmUGT3); Glycine max [Funaki 2015]
- 0.0537 mM for UDP-glucose (pH 8.5, 30°C, recombinant isozyme GmUGT1); Glycine max [Funaki 2015]
- 0.0564 mM for UDP-glucose (pH 8.5, 30°C, recombinant isozyme GmUGT3); Glycine max [Funaki 2015]
- 0.06 mM for genistein (D125A mutant, enzyme assay is run at pH 8.5 at 30°C); Glycine max [Noguchi 2007]
- 0.072 mM for UDP-glucose (H359A muant, enzyme assay is run at pH 8.5 at 30°C); Glycine max [Noguchi 2007]
- 0.081 mM for UDP-glucose (H368A mutant, enzyme assay is run at pH 8.5 at 30°C); Glycine max [Noguchi 2007]
- 0.082 mM for UDP-glucose (E456A mutant, enzyme assay is run at pH 8.5 at 30°C); Glycine max [Noguchi 2007]
- 0.0869 mM for UDP-glucose (pH 8.5, 30°C, recombinant isozyme GmUGT3); Glycine max [Funaki 2015]
- 0.0985 mM for daidzein (pH 8.5, 30°C, recombinant isozyme GmUGT3); Glycine max [Funaki 2015]
- 0.13 mM for UDP-glucose (wild-type, enzyme assay is run at pH 8.5 at 30°C); Glycine max [Noguchi 2007]
- 0.1637 mM for UDP-glucose (pH 8.5, 30°C, recombinant isozyme GmUGT3); Glycine max [Funaki 2015]
- 0.19 mM for UDP-glucose (E392A mutant, enzyme assay is run at pH 8.5 at 30°C); Glycine max [Noguchi 2007]
- 0.19 mM for UDP-glucose (purified enzyme, enzyme assay is run at pH 8.5 at 30°C); Glycine max [Noguchi 2007]
- 0.2 mM for UDPglucose; Cicer arietinum [Koester 1981]
- 2.1 mM for UDP-glucose (E376A mutant, enzyme assay is run at pH 8.5 at 30°C); Glycine max [Noguchi 2007]

kcat:
- Kcat/Km for eriodictyol is 2.66 microM-1/mg-1, 1.32 microM-1/mg-1 for kaempferol and 250 microM-1/mg-1 for quercetin. Assay at pH 7.0 and 37°C; Arabidopsis thaliana [Kim 2006]
- 0.0004 s-1 for genistein (E392A mutant, enzyme assay is run at pH 8.5 at 30°C); Glycine max [Noguchi 2007]
- 0.1 s-1 for daidzein (pH 8.5, 30°C, recombinant isozyme GmUGT3); Glycine max [Funaki 2015]
- 0.11 s-1 for UDP-glucose (pH 8.5, 30°C, recombinant isozyme GmUGT3); Glycine max [Funaki 2015]
- 0.13 s-1 for genistein (H15A mutant, enzyme assay is run at pH 8.5 at 30°C); Glycine max [Noguchi 2007]
- 0.13 s-1 for genistein (pH 8.5, 30°C, recombinant isozyme GmUGT3); Glycine max [Funaki 2015]
- 0.39 s-1 for genistein (pH 8.5, 30°C, recombinant isozyme GmUGT3); Glycine max [Funaki 2015]
- 0.41 s-1 for genistein (E456A mutant, enzyme assay is run at pH 8.5 at 30°C); Glycine max [Noguchi 2007]
- 0.59 s-1 for genistein (H359A muant, enzyme assay is run at pH 8.5 at 30°C); Glycine max [Noguchi 2007]
- 0.63 s-1 for genistein (E376A mutant, enzyme assay is run at pH 8.5 at 30°C); Glycine max [Noguchi 2007]
- 0.66 s-1 for genistein (D125A mutant, enzyme assay is run at pH 8.5 at 30°C); Glycine max [Noguchi 2007]
- 0.74 s-1 for genistein (purified enzyme, enzyme assay is run at pH 8.5 at 30°C); Glycine max [Noguchi 2007]
- 0.76 s-1 for genistein (wild-type, enzyme assay is run at pH 8.5 at 30°C); Glycine max [Noguchi 2007]
- 0.97 s-1 for daidzein (pH 8.5, 30°C, recombinant isozyme GmUGT3); Glycine max [Funaki 2015]
- 1.1 s-1 for daidzein (pH 8.0, 30°C); Pueraria montana var. lobata [Li 2014]
- 1.1 s-1 for genistein (pH 8.0, 30°C); Pueraria montana var. lobata [Li 2014]
- 1.22 s-1 for daidzein (pH 8.5, 30°C, recombinant isozyme GmUGT3); Glycine max [Funaki 2015]
- 1.41 s-1 for UDP-glucose (pH 8.5, 30°C, recombinant isozyme GmUGT3); Glycine max [Funaki 2015]
- 1.72 s-1 for UDP-glucose (pH 8.5, 30°C, recombinant isozyme GmUGT3); Glycine max [Funaki 2015]
- 1.75 s-1 for genistein (pH 8.5, 30°C, recombinant isozyme GmUGT3); Glycine max [Funaki 2015]
- 2 s-1 for genistein (H368A mutant, enzyme assay is run at pH 8.5 at 30°C); Glycine max [Noguchi 2007]
- 3 s-1 for genistein (E392D mutant, enzyme assay is run at pH 8.5 at 30°C); Glycine max [Noguchi 2007]
- 4.34 s-1 for genistein (pH 8.5, 30°C, recombinant isozyme GmUGT1); Glycine max [Funaki 2015]
- 5.75 s-1 for daidzein (pH 8.5, 30°C, recombinant isozyme GmUGT1); Glycine max [Funaki 2015]
- 5.89 s-1 for daidzein (pH 8.5, 30°C, recombinant isozyme GmUGT3); Glycine max [Funaki 2015]
- 6.04 s-1 for genistein (pH 8.5, 30°C, recombinant isozyme GmUGT3); Glycine max [Funaki 2015]
- 7.65 s-1 for UDP-glucose (pH 8.5, 30°C, recombinant isozyme GmUGT3); Glycine max [Funaki 2015]
- 8.79 s-1 for UDP-glucose (pH 8.5, 30°C, recombinant isozyme GmUGT1); Glycine max [Funaki 2015]

kcat/KM:
- 0.25 mM-1 s-1 for UDP-glucose (pH 8.5, 30°C, recombinant isozyme GmUGT3); Glycine max [Funaki 2015]
- 10.5 mM-1 s-1 for UDP-glucose (pH 8.5, 30°C, recombinant isozyme GmUGT3); Glycine max [Funaki 2015]
- 124 mM-1 s-1 for daidzein (pH 8.5, 30°C, recombinant isozyme GmUGT3); Glycine max [Funaki 2015]
- 136 mM-1 s-1 for genistein (pH 8.5, 30°C, recombinant isozyme GmUGT3); Glycine max [Funaki 2015]
- 164 mM-1 s-1 for UDP-glucose (pH 8.5, 30°C, recombinant isozyme GmUGT1); Glycine max [Funaki 2015]
- 167 mM-1 s-1 for genistein (pH 8.5, 30°C, recombinant isozyme GmUGT3); Glycine max [Funaki 2015]
- 2 mM-1 s-1 for UDP-glucose (pH 8.5, 30°C, recombinant isozyme GmUGT3); Glycine max [Funaki 2015]
- 226 mM-1 s-1 for genistein (pH 8.5, 30°C, recombinant isozyme GmUGT3); Glycine max [Funaki 2015]
- 244 mM-1 s-1 for daidzein (pH 8.5, 30°C, recombinant isozyme GmUGT3); Glycine max [Funaki 2015]
- 255 mM-1 s-1 for genistein (pH 8.5, 30°C, recombinant isozyme GmUGT1); Glycine max [Funaki 2015]
- 291 mM-1 s-1 for daidzein (pH 8.5, 30°C, recombinant isozyme GmUGT3); Glycine max [Funaki 2015]
- 304 mM-1 s-1 for daidzein (pH 8.5, 30°C, recombinant isozyme GmUGT1); Glycine max [Funaki 2015]
- 37 mM-1 s-1 for daidzein (pH 8.0, 30°C); Pueraria montana var. lobata [Li 2014]
- 409 mM-1 s-1 for genistein (pH 8.5, 30°C, recombinant isozyme GmUGT3); Glycine max [Funaki 2015]
- 54 mM-1 s-1 for genistein (pH 8.0, 30°C); Pueraria montana var. lobata [Li 2014]
- 88 mM-1 s-1 for UDP-glucose (pH 8.5, 30°C, recombinant isozyme GmUGT3); Glycine max [Funaki 2015]
- 94.8 mM-1 s-1 for daidzein (pH 8.5, 30°C, recombinant isozyme GmUGT3); Glycine max [Funaki 2015]

Specific activity:
- GmUGT1 activity with other flavonoids, overview; Glycine max [Funaki 2015]
- Vmax for eriodictyol is 333.3 pkat/mg, 333.3 pkat/mg for kaempferol and 250 pkat/mg for quercetin. Assay at pH 7.0 and 37°C; Arabidopsis thaliana [Kim 2006]
- as glucosyl acceptor genistein shows the highest activity (100%), daidzein has 73%, formononetin shows 67%, quercetin 32%, kaempferol 19%, 4,2',4',6'-tetrahydoxychalcone 15%, apigenin 14%, aureusidin 5%, esculetin 4% and naringenin shows 3% activity (all tested with UDP-glucose). Enzyme assay is run at pH 8.5 at 30°C; Glycine max [Noguchi 2007]
- 0.045 µmol/min/mg (substrate genistein, pH 8.5, 30°C, purified recombinant enzyme); Glycine max [Funaki 2015]
- 0.049 µmol/min/mg (substrate daidzein, pH 8.5, 30°C, purified recombinant enzyme); Glycine max [Funaki 2015]
- 0.158 µmol/min/mg (substrate genistein, pH 8.5, 30°C, purified recombinant enzyme); Glycine max [Funaki 2015]
- 0.209 µmol/min/mg (substrate genistein, pH 8.5, 30°C, purified recombinant enzyme); Glycine max [Funaki 2015]
- 0.253 µmol/min/mg (substrate daidzein, pH 8.5, 30°C, purified recombinant enzyme); Glycine max [Funaki 2015]
- 0.253 µmol/min/mg (substrate genistein, pH 8.5, 30°C, purified recombinant enzyme); Glycine max [Funaki 2015]
- 0.457 µmol/min/mg (substrate daidzein, pH 8.5, 30°C, purified recombinant enzyme); Glycine max [Funaki 2015]
- 0.465 µmol/min/mg (substrate genistein, pH 8.5, 30°C, purified recombinant enzyme); Glycine max [Funaki 2015]
- 0.467 µmol/min/mg (substrate daidzein, , pH 8.5, 30°C, purified recombinant enzyme); Glycine max [Funaki 2015]

Function:
- modeling of daidzein content in the rhizosphere; Glycine max [Sugiyama 2017]
- evolution (nine different GmUGT cDNAs that are related to GmUGT1 are obtained, some of which are classified into two phylogenetically different subgroups, phylogenetic analysis, overview. The enzymes of subgroup A, GmUGT3, GmUGT4, and GmUGT9, all are highly specific for isoflavones. Gene GmUGT4, a representative of subgroup A, encodes a UGT that is highly specific for isoflavones and is mainly expressed in the lateral roots and seeds, while gene GmUGT1, a representative of subgroup B, encodes an enzyme displaying a broad glucosyl-acceptor specificity and is expressed in the aerial parts, i.e. cotyledons, hypocotyls and pods); Glycine max [Funaki 2015]
- evolution (nine different GmUGT cDNAs that are related to GmUGT1, UniProt ID A6BM07, are obtained, some of which are classified into two phylogenetically different subgroups, phylogenetic analysis, overview); Glycine max [Funaki 2015]
- evolution (nine different GmUGT cDNAs that are related to GmUGT1, UniProt ID A6BM07, are obtained, some of which are classified into two phylogenetically different subgroups, phylogenetic analysis, overview. The enzymes of subgroup A, GmUGT3, GmUGT4, and GmUGT9, all are highly specific for isoflavones); Glycine max [Funaki 2015]
- evolution (nine different GmUGT cDNAs that are related to GmUGT1, UniProt ID A6BM07, are obtained, some of which are classified into two phylogenetically different subgroups, phylogenetic analysis, overview. The enzymes of subgroup A, GmUGT3, GmUGT4, and GmUGT9, all are highly specific for isoflavones. Gene GmUGT4, a representative of subgroup A, encodes a UGT that is highly specific for isoflavones and is mainly expressed in the lateral roots and seeds, while gene GmUGT1, a representative of subgroup B, encodes an enzyme displaying a broad glucosyl-acceptor specificity and is expressed in the aerial parts, i.e. cotyledons, hypocotyls and pods); Glycine max [Funaki 2015]
- metabolism (the enzyme is involved in the isoflavone biosynthesis, pathway overview. The expressions of UGT4, an isoflavone-specific 7-O-glucosyltransferase, and of ICHG (isoflavone conjugates hydrolyzing beta-glucosidase) are decreased during the reproductive stages. Isoflavone contents are higher in rhizosphere soil than in bulk soil during both vegetative and reproductive stages, and are comparable in the rhizosphere soil between these two stages); Glycine max [Sugiyama 2017]
- metabolism (the enzyme take part in the isoflavonoid pathway, in silico expression profiles of genes involved in the pathway, isoflavonoid pathway overview); Glycine max [Livingstone 2010]
- metabolism (the isoflavone 7-O-glucosyltransferase is involved in isoflavone conjugate biosynthesis); Glycine max [Funaki 2015]
- physiological function (the enzyme is involved in the synthesis and secretion of isoflavones, e.g. daidzein and genistein, by field-grown soybean. Isoflavone glucosides are secreted into the apoplast. Isoflavones in the rhizosphere soil were shown to induce the expression of rhizobial Nod genes, which initiate the formation of the nodules that fix nitrogen. In addition, isoflavones act as antimicrobial phytoalexins and modulate rhizosphere microbial communities); Glycine max [Sugiyama 2017]
- physiological function (the isoflavone 7-O-glucosyltransferase is involved in isoflavone conjugate biosynthesis. Isoflavone conjugates, 7-O-beta-D-glucosides and 7-O-(6''-malonyl-beta-D-glucosides) of daidzein and genistein, accumulate in soybean roots and serve as the stored precursors of isoflavones (aglycons), which play very important roles in the rhizobia-mediated nodulation of this plant); Glycine max [Funaki 2015]
- physiological function (the isoflavone 7-O-glucosyltransferase is involved in isoflavone conjugate biosynthesis. Isoflavone conjugates, 7-O-beta-D-glucosides and 7-O-(6''-malonyl-beta-D-glucosides) of daidzein and genistein, accumulate in soybean roots and serve as the stored precursors of isoflavones (aglycons), which play very important roles in the rhizobia-mediated nodulation of this plant. Isozyme GmUGT4, but not GmUGT1, plays an exclusive role in the conjugation of isoflavones in the lateral roots of the soybean plant); Glycine max [Funaki 2015]

Expression:
- up-regulated (expression is dramatically stimulated by 0.05 mM 8-bromo-cGMP); Glycine max [Suita 2009]
- up-regulated (the enzyme is strongly induced by methyl jasmonate signal in cell suspension culture); Pueraria montana var. lobata [Li 2014]

Source tissue:
- gene GmUGT3 encodes a UGT that is highly specific for isoflavones; Glycine max [Funaki 2015]
- gene GmUGT4 encodes a UGT that is highly specific for isoflavones and is mainly expressed in the lateral roots and seeds, followed by taproots, cotyledon, and hypocotyls; Glycine max [Funaki 2015]
- gene GmUGT9 encodes a UGT that is highly specific for isoflavones, the levels of the GmUGT9 transcripts are highest in roots, followed by taproots, cotyledon, and hypocotyls; Glycine max [Funaki 2015]
- real-time RT-PCR tissue expression analysis of GmIF7GT gene homologues 1-6, overview. The transcript level of a less known gene homologue of isoflavone 7-O-glucosyltransferase GmIF7GT4 is significantly higher by about 11fold, in the roots than the gene homologue mIF7GT1 and the other homologues. Transcript levels of other homologues of GmIF7GT are much lower than the transcript levels of GmIF7GT1 or GmIF7GT4, overview; Glycine max [Livingstone 2011]
- the levels of the most abundant GmUGT1 transcripts in cotyledons are much higher than those in lateral roots; Glycine max [Funaki 2015]
- the levels of the most abundant GmUGT7 transcripts in cotyledons are much higher than those in lateral roots; Glycine max [Funaki 2015]
- transcript abundance of gee PlUGT1 is correlated with the accumulation pattern of isoflavone glycosides such as daidzin in Pueraria lobata plants or in cell suspension culture; Pueraria montana var. lobata [Li 2014]
- cell suspension culture; Pueraria montana var. lobata [Li 2014]
- cell suspension culture (transient induction by cell suspension culture treatment with yeast extract); Glycyrrhiza echinata [Nagashima 2004]
- cotyledon; Glycine max [Suita 2009, Funaki 2015]
- cotyledon (seedling); Glycine max [Livingstone 2011]
- cotyledonary node (seedling); Glycine max [Livingstone 2011]
- epicotyl (seedling); Glycine max [Livingstone 2011]
- flower; Glycine max [Livingstone 2011]
- flower (AtGT-2 is expressed in this tissue, higher in the flowers and leaves than in roots and stems); Arabidopsis thaliana [Kim 2006]
- fruit (during the riping process the enzyme shows two activity peaks: in green fruits and in full-ripe red fruits); Fragaria x ananassa [Halbwirth 2006]
- hypocotyl; Glycine max [Funaki 2015]
- hypocotyl (seedling); Glycine max [Livingstone 2011]
- leaf (AtGT-2 is expressed in this tissue, higher in the flowers and leaves than in roots and stems); Arabidopsis thaliana [Kim 2006]
- leaf (unifoliate leaves, seedling); Glycine max [Livingstone 2011]
- node (unifoliate nodes, seedling); Glycine max [Livingstone 2011]
- petal; Silene latifolia [Vellekoop 1993]
- pod (exocarp, mesocarp and endocarp); Glycine max [Livingstone 2011]
- root; Cicer arietinum [Koester 1981]
- root (AtGT-2 is expressed in this tissue, higher in the flowers and leaves than in roots and stems); Arabidopsis thaliana [Kim 2006]
- root (high enzyme expression level); Pueraria montana var. lobata [Li 2014]
- root (lateral); Glycine max [Funaki 2015]
- root (lateral and taproot); Glycine max [Funaki 2015]
- root (roots of 7-9 day-old seedlings); Glycine max [Noguchi 2007]
- root (seedling); Glycine max [Livingstone 2011]
- root (the expression of UGT4, an isoflavone-specific 7-O-glucosyltransferase (UGT4), is decreased during the reproductive stages. Expression of UGT4 is high in the vegetative stages, and decreased by over 90% during the reproductive stages); Glycine max [Sugiyama 2017]
- seed; Glycine max [Livingstone 2011, Funaki 2015]
- seedling; Glycine max [Livingstone 2011, Funaki 2015]
- shoot tip (seedling); Glycine max [Livingstone 2011]
- stem (AtGT-2 is expressed in this tissue, higher in the flowers and leaves than in roots and stems); Arabidopsis thaliana [Kim 2006]

Variants:
- Saccharomyces cerevisiae cells expressing PlUGT1 are not able to glycosylate daidzin and puerarin; Pueraria montana var. lobata [Li 2014]
- cell engineering by GmIF7GT enzyme coexpression with acyl-CoA carboxylase alpha and beta subunits, biotin ligase, and acetyl-CoA synthetase from Nocardia farcinia for subsequent malonylization of the reaction product of GmIF7GT-encoded isoflavone 7-O-glucosyltransferase. The isoflavonoids are glycosylated at position 7 by 7-O-glycosyltranferase and are further malonylated at position 6' of glucose by malonyl-CoA:isoflavone 7-O-glucoside-6'-O-malonyltransferase both from Glycine max, Scale up for production using a fermentor; Glycine max [Koirala 2014]
- D125A (in the mutant the kcat is lower and the Km is higher than in wild type enzyme); Glycine max [Noguchi 2007]
- E376A (in the mutant the kcat is lower and the Km is higher than in wild type enzyme); Glycine max [Noguchi 2007]
- E392A (in the mutant the kcat is lower and the Km is higher than in wild type enzyme); Glycine max [Noguchi 2007]
- E392D (in the mutant the kcat is higher and the Km is lower than in wild type enzyme); Glycine max [Noguchi 2007]
- E456A (in the mutant the kcat is lower and the Km is slightly lower than in wild type enzyme); Glycine max [Noguchi 2007]
- H15A (in the mutant the kcat is lower and the Km is higher than in wild type enzyme); Glycine max [Noguchi 2007]
- H359A (in the mutant the kcat is lower and the Km has the same level as in wild type enzyme); Glycine max [Noguchi 2007]
- H368A (in the mutant the kcat is higher and the Km is higher than in wild type enzyme); Glycine max [Noguchi 2007]

References:
[Koester 1981] Koester, J.; Barz, W. UDP-glucose:isoflavone 7-O-glucosyltransferase from roots of chick pea (Cicer arietinum L.) (1981), Arch. Biochem. Biophys., 212, 98-104.
[Vellekoop 1993] Vellekoop, P.; Lugones, L.; van Brederode, J. Purification of an UDP-glucose:flavone, 7-O-glucosyltransferase, from Silene latifolia using a specific interaction between the enzyme and phenyl-Sepharose (1993), FEBS Lett., 330, 36-40.
[Nagashima 2004] Nagashima, S.; Inagaki, R.; Kubo, A.; Hirotani, M.; Yoshikawa, T. cDNA cloning and expression of isoflavonoid-specific glucosyltransferase from Glycyrrhiza echinata cell-suspension cultures (2004), Planta, 218, 456-459.
[Kim 2006] Kim, J.H.; Kim, B.G.; Park, Y.; Ko, J.H.; Lim, C.E.; Lim, J.; Lim, Y.; Ahn, J. Characterization of flavonoid 7-O-glucosyltransferase from Arabidopsis thaliana (2006), Biosci. Biotechnol. Biochem., 70, 1471-1477.
[Halbwirth 2006] Halbwirth, H.; Puhl, I.; Haas, U.; Jezik, K.; Treutter, D.; Stich, K. Two-phase flavonoid formation in developing strawberry (Fragaria x ananassa) fruit (2006), J. Agric. Food Chem., 54, 1479-1485.
[Noguchi 2007] Noguchi, A.; Saito, A.; Homma, Y.; Nakao, M.; Sasaki, N.; Nishino, T.; Takahashi, S.; Nakayama, T. A UDP-glucose:isoflavone 7-O-glucosyltransferase from the roots of soybean (Glycine max) seedlings: Purification, gene cloning, phylogenetics, and an implication for an alternative strategy of enzyme catalysis (2007), J. Biol. Chem., 282, 23581-23590.
[Ko 2008] Ko, J.H.; Kim, B.G.; Kim, J.H.; Kim, H.; Lim, C.E.; Lim, J.; Lee, C.; Lim, Y.; Ahn, J. Four glucosyltransferases from rice: cDNA cloning, expression, and characterization (2008), J. Plant Physiol., 165, 435-444.
[Suita 2009] Suita, K.; Kiryu, T.; Sawada, M.; Mitsui, M.; Nakagawa, M.; Kanamaru, K.; Yamagata, H. Cyclic GMP acts as a common regulator for the transcriptional activation of the flavonoid biosynthetic pathway in soybean (2009), Planta, 229, 403-413.
[Livingstone 2011] Livingstone, J.M.; Zolotarov, Y.; Stroemvik, M.V. Transcripts of soybean isoflavone 7-O-glucosyltransferase and hydroxyisoflavanone dehydratase gene homologues are at least as abundant as transcripts of their well known counterparts (2011), Plant Physiol. Biochem., 49, 1071-1075.
[Livingstone 2010] Livingstone, J.; Seguin, P.; Strömvik, M. An in silico study of the genes for the isoflavonoid pathway enzymes in soybean reveals novel expressed homologues (2010), Can. J. Plant Sci., 90, 453-469.
[Koirala 2014] Koirala, N.; Pandey, R.P.; Thang, D.V.; Jung, H.J.; Sohng, J.K. Glycosylation and subsequent malonylation of isoflavonoids in E. coli: strain development, production and insights into future metabolic perspectives (2014), J. Ind. Microbiol. Biotechnol., 41, 1647-1658.
[Funaki 2015] Funaki, A.; Waki, T.; Noguchi, A.; Kawai, Y.; Yamashita, S.; Takahashi, S.; Nakayama, T. Identification of a highly specific isoflavone 7-O-glucosyltransferase in the soybean (Glycine max (L.) Merr.) (2015), Plant Cell Physiol., 56, 1512-1520.
[Li 2014] Li, J.; Li, Z.; Li, C.; Gou, J.; Zhang, Y. Molecular cloning and characterization of an isoflavone 7-O-glucosyltransferase from Pueraria lobata (2014), Plant Cell Rep., 33, 1173-1185.
[Sugiyama 2017] Sugiyama, A.; Yamazaki, Y.; Hamamoto, S.; Takase, H.; Yazaki, K. Synthesis and secretion of isoflavones by field-grown soybean (2017), Plant Cell Physiol., 58, 1594-1600 .